MNXR165089: (Kdo)-lipid IVA 3-deoxy-D-manno-octulosonic acid transferase

Reaction: CMP + 3 H(+) + alpha-Kdo-(2->4)-alpha-Kdo-(2->6)-lipid IVA (P. putida) = CMP-3-deoxy-alpha-D-manno-octulosonic acid + alpha-Kdo-(2->6)-lipid IVA (P. putida)
Mass and charge balanced.
Compounds:
- CMP (MNXM1103302; chebi:60377), C9H12N3O8P, charge -2, SMILES NC1=NC(=O)N([C@@H]2O[C@H](COP(=O)([O-])[O-])[C@@H](O)[C@H]2O)C=C1
- H(+) (MNXM1; mnx:PROTON), H, charge 1, SMILES [H+]
- alpha-Kdo-(2->4)-alpha-Kdo-(2->6)-lipid IVA (P. putida) (MNXM819506; metacycM:CPD-22409), C72H124N2O37P2, charge -6, SMILES CCCCCCCCC[C@@H](O)CC(=O)N[C@H]1[C@H](OC[C@H]2O[C@H](OP(=O)([O-])[O-])[C@H](NC(=O)C[C@H](O)CCCCCCCCC)[C@@H](OC(=O)C[C@H](O)CCCCCCC)[C@@H]2O)O[C@H](CO[C@]2(C(=O)[O-])C[C@@H](O[C@]3(C(=O)[O-])C[C@@H](O)[C@@H](O)[C@@H]([C@H](O)CO)O3)[C@@H](O)[C@@H]([C@H](O)CO)O2)[C@@H](OP(=O)([O-])[O-])[C@@H]1OC(=O)C[C@H](O)CCCCCCC
- CMP-3-deoxy-alpha-D-manno-octulosonic acid (MNXM1364524; chebi:18014), C17H26N3O15P, charge 0, SMILES NC1=NC(=O)N([C@@H]2O[C@H](COP(=O)(O)O[C@]3(C(=O)O)C[C@@H](O)[C@@H](O)[C@@H]([C@H](O)CO)O3)[C@@H](O)[C@H]2O)C=C1
- alpha-Kdo-(2->6)-lipid IVA (P. putida) (MNXM819505; metacycM:CPD-22408), C64H113N2O30P2, charge -5, SMILES CCCCCCCCC[C@@H](O)CC(=O)N[C@H]1[C@H](OC[C@H]2O[C@H](OP(=O)([O-])[O-])[C@H](NC(=O)C[C@H](O)CCCCCCCCC)[C@@H](OC(=O)C[C@H](O)CCCCCCC)[C@@H]2O)O[C@H](CO[C@]2(C(=O)[O-])C[C@@H](O)[C@@H](O)[C@@H]([C@H](O)CO)O2)[C@@H](OP(=O)([O-])[O-])[C@@H]1OC(=O)C[C@H](O)CCCCCCC
EC numbers: 2.4.99.13 ((Kdo)-lipid IVA 3-deoxy-D-manno-octulosonic acid transferase)

The same reaction in each source database:
- MetaCyc RXN-20791: CMP-3-deoxy-beta-D-manno-octulosonate + alpha-Kdo-(2->6)-lipid IVA (P. putida) => alpha-Kdo-(2->4)-alpha-Kdo-(2->6)-lipid IVA (P. putida) + CMP + H+
